Organism: Pseudomonas putida (strain W619)

Sub-pathway: CMP-3-deoxy-D-manno-octulosonate from 3-deoxy-D-manno-octulosonate and CTP
Step 1 of 1: 3-deoxy-manno-octulosonate cytidylyltransferase, gene kdsB (PputW619_1513), UniProt B1J508, EC 2.7.7.38
  3-deoxy-alpha-D-manno-oct-2-ulosonate + CTP = CMP-3-deoxy-beta-D-manno-octulosonate + diphosphate [RHEA:23448]
  Location: Cytoplasm
  Function: Activates KDO (a required 8-carbon sugar) for incorporation into bacterial lipopolysaccharide in Gram-negative bacteria.
  Evidence for the pathway: by sequence model

Pathway: CMP-3-deoxy-D-manno-octulosonate biosynthesis (nucleotide-sugar biosynthesis) in Pseudomonas putida (strain W619).
